Reaction: Acetyl-CoA + 4-Hydroxyaniline <-> Coenzyme A + N-Acetyl-4-hydroxyaniline (SABIO-RK)

Escherichia coli: N-hydroxyarylamine O-acetyltransferase (EC 2.3.1.118).
  - 4-Hydroxyaniline + Acetyl-CoA => N-Acetyl-4-hydroxyaniline + Coenzyme A; rate law Ping Pong Bi Bi; recombinant; pH 7.4, 37 °C; concentration(Acetyl-CoA) 0.0005 M, Vmax/Km(4-Hydroxyaniline) 0.01017 l g^-1 s^-1, Km(4-Hydroxyaniline) 0.00054 M, concentration(4-Hydroxyaniline) 0 to 0.002 M, Vmax 5.5e-06 mol s^-1 g^-1